S-methyl-5-thio-α-D-ribose 1-phosphate degradation I

Organisms with evidence: Arabidopsis thaliana col, Bacillus subtilis, Bacillus subtilis subtilis 168, Homo sapiens, Klebsiella oxytoca, Klebsiella pneumoniae, Lupinus luteus, Mus musculus, Oryza sativa, Solanum lycopersicum
Source: MetaCyc

Identifier: PWY-4361
Synonyms: S-methyl-5-thio-α-D-ribose 1-phosphate degradation I; universal methionine salvage pathway; MTA cycle; Yang cycle
Pathway class: S-methyl-5-thio-α-D-ribose 1-phosphate Degradation
Part of: L-methionine salvage cycle II (plants); L-methionine salvage cycle III
Linked pathways: S-methyl-5-thio-α-D-ribose 1-phosphate -> S-methyl-5'-thioadenosine degradation II; L-methionine -> S-adenosyl-L-methionine biosynthesis
Expected taxonomic range: Metazoa; Archaea; Bacteria; Embryophyta
Key reactions: 1,2-dihydroxy-5-(methylthio)pent-1-en-3-one:oxygen oxidoreductase (formate-forming)
References: PMID 19946895, 7007366, 7068632, 11443076, 8694776, 11371200, 9880484, 24837359, 2153115, 17352497, 3906034, 8227039, 2854458, 8585735, 1929327, 7852397

Summary:
General Background

The biosynthesis of several important metabolites involves the consumption of L-methionine through the utilization of S-adenosyl-L-methionine (SAM), in a reaction that releases S-methyl-5'-thioadenosine (MTA). These metabilites include polyamines (see spermine biosynthesis, spermidine biosynthesis I and aminopropylcadaverine biosynthesis), ethylene (see ethylene biosynthesis I (plants)), and bacterial auto-inducers (see autoinducer AI-1 biosynthesis).

MTA is a strong inhibitor of polyamine biosynthesis and transmethylation reactions, and its concentration is tightly regulated through the methionine salvage cycle, where MTA is recycled through a series of reactions back to L-methionine.

The methionine salvage pathway is present with some variations in all types of organisms [PMID 19946895]. It has been partially characterized from a number of organisms, including bacteria [PMID 8227039, 7852397, 8694776, 9880484, 11371200], plants [Baur72, Murr75, Kushad83, Miyazaki87a], yeast [PMID 3906034], protozoal parasites [PMID 8585735, 11443076] and rat [PMID 7007366, 7068632, 7852397]. The pathway was best studied in the Gram-negative bacterium Klebsiella pneumoniae.

While most of the pathway is conserved among all organisms, several variants exist that differ in the initial steps of the pathway, between S-methyl-5'-thioadenosine (MTA) and 5-methylthioribulose 1-phosphate (MTRP). These variants, describing bacteria and plants, higher eukaryotes, and protozoa, are described by several pathways under S-methyl-5'-thioadenosine Degradation. This metabolic differences in the early steps of the methionine salvage pathway are being exploited for developing new drugs targeted against pathogenic microorganisms that utilize the MTA nucleosidase-MTR kinase pathway [PMID 2854458, 2153115, 1929327].

About This Pathway

This pathway describes the conserved part of the methionine salvage cycle, starting with S-methyl-5-thio-α-D-ribose 1-phosphate. In 6 steps, comprising an isomerase, a dehydratase, an enolase, a phosphatase, an oxygenase, and a transaminase, S-methyl-5-thio-α-D-ribose 1-phosphate is converted to L-methionine [PMID 19946895]. The last enzyme, a glutamine-dependent transaminase, produces the byproduct 2-oxoglutaramate, which is believed to be toxic. Thus an additional enzyme, an ω-amidase that converts the latter to 2-oxoglutarate, is also considered a part of the pathway [PMID 24837359].

A few notes of interest about the enzymes of this pathway

At least in some strains, such as Bacillus subtilis, EC 5.3.2.5, 2,3-diketo-5-methylthiopentyl-1-phosphate enolase, is a member of the RubisCO protein family [PMID 17352497].

The reaction catalyzed by EC 1.13.11.54, acireductone dioxygenase [iron(II)-requiring], can occur non-enzymatically in the presence of air [PMID 7852397]. It is yet unknown whether the non-enzymatic reaction occurs in vivo [PMID 7852397].

If the enzyme that usually catalyzes EC 1.13.11.54, acireductone dioxygenase [iron(II)-requiring] binds a Ni2+ instead of Fe2+, it catalyzes a different reaction ( EC 1.13.11.53, acireductone dioxygenase (Ni2+-requiring)), forming a shunt of the methionine salvage pathway (see 3-methylthiopropanoate biosynthesis) [PMID 11371200, 9880484, 7852397]. The purpose of this off-pathway reaction is yet unknown; it may, however, provide a mechanism for regulating L-methionine levels in vivo [PMID 11371200].

In some organisms the reactions catalyzed by EC 5.3.2.5, 2,3-diketo-5-methylthiopentyl-1-phosphate enolase and EC 3.1.3.87, 2-hydroxy-3-keto-5-methylthiopentenyl-1-phosphate phosphatase are catalyzed by a single enzyme, EC 3.1.3.77, acireductone synthase (MtnC).

Reaction steps:
1. S-methyl-5-thio-α-D-ribose 1-phosphate <=> 5-(methylsulfanyl)-ribulose 1-phosphate (EC 5.3.1.23; 5.3.1.23-RXN)
   enzyme: methylthioribose-1-phosphate isomerase [Rhodospirillum rubrum], encoded by mtnA (Rru_A0360)
   enzyme: 5-methylthioribose-1-phosphate isomerase [Klebsiella pneumoniae], encoded by mtnA (KPK_3949)
   enzyme: 5-methylthioribose-1-phosphate isomerase, gene not recorded
   enzyme: 5-methylthioribose-1-phosphate isomerase [Arabidopsis thaliana], encoded by MTI1
   enzyme: 5-methylthioribose-1-phosphate isomerase [Escherichia coli ATCC 25922], encoded by mtnA (J7QBE0)
2. 5-(methylsulfanyl)-ribulose 1-phosphate => 5-(methylsulfanyl)-2,3-dioxopentyl 1-phosphate + H2O (EC 4.2.1.109; R145-RXN)
   enzyme: 5-methylthioribulose-1-phosphate dehydratase, gene not recorded (protein dehydratase-enolase-phosphatase)
   enzyme: methylthioribulose-1-phosphate dehydratase [Bacillus subtilis], encoded by mtnB (BSU13610)
   enzyme: 5-methylthioribulose-1-phosphate dehydratase [Arabidopsis thaliana], encoded by DEP1
3. 5-(methylsulfanyl)-2,3-dioxopentyl 1-phosphate => H+ + 2-hydroxy-5-(methylsulfanyl)-3-oxopent-1-enyl 1-phosphate (EC 5.3.2.5; R82-RXN)
   enzyme: 2,3-diketo-5-methylthiopentyl-1-phosphate enolase [Bacillus subtilis], encoded by mtnW (BSU13590)
   enzyme: 2,3-diketo-5-methylthio-1-phosphopentane enolase [Klebsiella oxytoca], encoded by mtnC (Q48389); cofactors: Mg2+
   enzyme: 2,3-diketo-5-methylthio-1-phosphopentane enolase, gene not recorded (protein dehydratase-enolase-phosphatase)
   enzyme: 2,3-diketo-5-methylthio-1-phosphopentane enolase [Arabidopsis thaliana], encoded by DEP1
4. 2-hydroxy-5-(methylsulfanyl)-3-oxopent-1-enyl 1-phosphate + H2O => 1,2-dihydroxy-5-(methylsulfanyl)pent-1-en-3-one + phosphate (EC 3.1.3.87; R83-RXN)
   enzyme: 2-hydroxy-3-keto-5-methylthio-phosphopentene phosphatase, gene not recorded (protein dehydratase-enolase-phosphatase)
   enzyme: 2-hydroxy-3-keto-5-methylthiopentenyl-1- phosphate phosphatase [Bacillus subtilis], encoded by mtnX (BSU13600)
   enzyme: 2-hydroxy-3-keto-5-methylthio-phosphopentene phosphatase [Klebsiella oxytoca], encoded by mtnC (Q48389); cofactors: Mg2+
   enzyme: 2-hydroxy-3-keto-5-methylthio-phosphopentene phosphatase [Arabidopsis thaliana], encoded by DEP1
5. 1,2-dihydroxy-5-(methylsulfanyl)pent-1-en-3-one + oxygen => H+ + 4-(methylsulfanyl)-2-oxobutanoate + formate (EC 1.13.11.54; R147-RXN)
   enzyme: 1,2-dihydroxy-5-(methylthio)pent-1-en-3-one:oxygen oxidoreductase (formate-forming) [Oryza sativa], encoded by ARD1 (Os10g0419400)
   enzyme: acireductone dioxygenase [iron(II)-requiring] [Klebsiella oxytoca], encoded by mtnD (Q9ZFE7); cofactors: Fe2+
6. 2-oxoglutaramate + L-methionine <=> L-glutamine + 4-(methylsulfanyl)-2-oxobutanoate (EC 2.6.1.117; RXN-15650)
   enzyme: 2-oxo-4-methylthiobutanoate-glutamine aminotransferase, gene not recorded (protein 2-oxo-4-methylthiobutanoate-glutamine aminotransferase monomer)
   enzyme: 2-oxo-4-methylthiobutanoate-glutamine aminotransferase [Bacillus subtilis], encoded by mtnE (BSU13580)
   enzyme: 2-oxo-4-methylthiobutanoate aminotransferase [Homo sapiens], encoded by CCBL1 (Q16773); cofactors: pyridoxal 5'-phosphate
   enzyme: 2-oxo-4-methylthiobutanoate aminotransferase [Solanum lycopersicum], encoded by 101251438 (A0A3Q7IS73)
7. 2-oxoglutaramate + H2O => 2-oxoglutarate + ammonium (EC 3.5.1.3, 3.5.1.111; RXN-13072)
   enzyme: 2-oxoglutaramate amidase [Bacillus subtilis], encoded by mtnU (BSU13570)
   enzyme: 2-oxoglutaramate amidase [Solanum lycopersicum], encoded by Solyc08g062190.2 (K4CL08)
   enzyme: 2-oxoglutaramate ω-amidase [Mus musculus], encoded by Nit2 (Q9JHW2); activated by succinamate
   enzyme: 2-ketoglutaramate amidase [Arthrobacter nicotinovorans], encoded by ORF77 (Q93NG1)
   enzyme: 2-oxoglutaramate amidase [Escherichia coli], encoded by yafV (b0219); located in cytosol

Genes (17): mtnA, MTI1, mtnB, DEP1, mtnW, mtnC, mtnX, ARD1, mtnD, mtnE, CCBL1, 101251438, mtnU, Solyc08g062190.2, Nit2, ORF77, yafV
